Compound: Thermocryptoxanthin-15
KEGG compound C15955

Properties
* Formula: C61H94O7
* Exact mass: 938.7000
* Mol weight: 939.39

Cross-references
* PubChem: 47205268
* ChEBI: 80204
* J-GLOBAL: J1.799.730K
